Curated chemical-gene interactions, Comparative Toxicogenomics Database
Organism: Rattus norvegicus

Interactions in context:
- the compound inhibits the reaction [tiotidine binds to HRH2 protein] (PMID 12010879)

Compound: N-methylhistamine (MeSH C048140)
